Curated chemical-gene interactions, Comparative Toxicogenomics Database
Organism: Danio rerio

Effects on cell and tissue processes:
- the compound affects ATP biosynthetic process, in Eye, Mitochondria (PMID 31948334)
- the compound affects mitochondrial cytochrome c oxidase assembly, in Eye (PMID 31948334)
- the compound results in increased mitochondrial respiratory chain complex III assembly, in Eye (PMID 31948334)

Compound: Persistent Organic Pollutants (MeSH D000083462)
